Relations of Homo sapiens TMT1A in Comparative Toxicogenomics Database, through Pathway Commons
This database curates links between chemicals and genes. Its gene-to-gene pairs are inferred by rule, often only because both genes are linked to the same chemical, so the cited papers may not show a direct effect.

TMT1A has its expression controlled by ESR2 [PMID 14699072, 20884965]; FGF2 [PMID 37664457]; INS [PMID 28628672]; NOG [PMID 27188386]; TGFB1 [PMID 21768398, 30165855].
TMT1A is affected by 1-nitropyrene [PMID 19041380]; 17beta-estradiol [PMID 19167446, 23019147, 30165855, 31614463]; 2,3,7,8-tetrachlorodibenzodioxine [PMID 20106945, 21632981]; 2-methylcholine [PMID 21179406]; 3-isobutyl-1-methyl-7H-xanthine [PMID 28628672]; 5-aza-2'-deoxycytidine [PMID 19194470, 23300844]; Bisphenol B [PMID 34186270]; Enterolactone [PMID 19167446]; Licochalcone B [PMID 33647349]; N(alpha)-methyl-L-tryptophan [PMID 31054353]; N-benzyloxycarbonyl-L-leucyl-L-leucyl-L-leucinal [PMID 31806706]; Resveratrol [PMID 19167446, 23557933, 25888808]; Silver [PMID 26014281]; acrylamide [PMID 32763439]; aflatoxin B1 [PMID 19770486, 27153756]; all-trans-retinoic acid [PMID 21934132, 23830798]; aristolochic acid A [PMID 33212167]; azathioprine [PMID 22623647]; benzo[a]pyrene [PMID 26238291, 27901495, 32234424, 32717239]; benzo[a]pyrene diol epoxide I [PMID 19150397, 20382639]; bis(2-ethylhexyl) phthalate [PMID 31163220]; bisphenol A [PMID 30903817]; bisphenol F [PMID 30951980, 33476716, 34186270]; butanal [PMID 26079696]; calcitriol [PMID 21592394, 26485663].
TMT1A is affected by cisplatin [PMID 23300844, 27392435, 27594783]; clothianidin [PMID 29044138]; cobalt dichloride [PMID 22941251]; copper(II) sulfate [PMID 19549813]; coumestrol [PMID 19167446]; crocidolite asbestos [PMID 20831825]; cyclosporin A [PMID 20106945, 21632981, 25562108, 27989131]; dexamethasone [PMID 12782123, 25047013, 28628672]; dioxygen [PMID 26516004]; dorsomorphin [PMID 27188386]; doxorubicin [PMID 29803840]; ethanol [PMID 23378141]; folic acid [PMID 23378141]; formaldehyde [PMID 23649840, 28937961]; genistein [PMID 20884965, 23019147, 26865667]; glycidyl methacrylate [PMID 36641056]; hydrogen peroxide [PMID 18951874, 20044591, 21179406]; hydroquinone [PMID 31256213]; indometacin [PMID 28628672]; lead(0) [PMID 28903495]; leflunomide [PMID 28988120]; mercury dibromide [PMID 26272509, 27188386]; methylarsonous acid [PMID 23487506]; nickel atom [PMID 23195993, 25583101]; ozone [PMID 35430440].
TMT1A is affected by panobinostat [PMID 27188386]; paracetamol [PMID 22230336, 29067470]; perfluorooctanoic acid [PMID 26879310]; phenylmercury acetate [PMID 26272509, 27188386]; progesterone [PMID 18070364, 20864642, 21768398, 21795739]; quercetin [PMID 21632981]; raloxifene hydrochloride [PMID 14699072]; silicon dioxide [PMID 22300531, 25895662]; sodium arsenite [PMID 34032870]; sulforaphane [PMID 31838189]; sunitinib [PMID 31533062]; tert-butyl hydroperoxide [PMID 15336504]; testosterone [PMID 21592394]; trichostatin A [PMID 24935251]; triclosan [PMID 30510588]; valproic acid [PMID 23179753, 24383497, 26272509, 27188386, 28001369]; withaferin A [PMID 33665778].